An enzyme

Reaction
- (+)-epi-isozizaene + 4 reduced [2Fe-2S] ferredoxin + 4 H+ + 2 O2 = albaflavenone + 4 oxidized [2Fe-2S] ferredoxin + 3 H2O (overall reaction)
- (1a) (+)-epi-isozizaene + 2 reduced [2Fe-2S] ferredoxin + 2 H+ + O2 = (5S)-albaflavenol + 2 oxidized [2Fe-2S] ferredoxin + H2O
- (1b) (5S)-albaflavenol + 2 reduced [2Fe-2S] ferredoxin + 2 H+ + O2 = albaflavenone + 2 oxidized [2Fe-2S] ferredoxin + 2 H2O
- (2a) (+)-epi-isozizaene + 2 reduced [2Fe-2S] ferredoxin + 2 H+ + O2 = (5R)-albaflavenol + 2 oxidized [2Fe-2S] ferredoxin + H2O
- (2b) (5R)-albaflavenol + 2 reduced [2Fe-2S] ferredoxin + 2 H+ + O2 = albaflavenone + 2 oxidized [2Fe-2S] ferredoxin + 2 H2O

Reactions in KEGG
- (+)-epi-Isozizaene + 4 Reduced [2Fe-2S] ferredoxin + 4 H+ + 2 Oxygen <=> Albaflavenone + 4 Oxidized [2Fe-2S] ferredoxin + 3 H2O (R10072)
- (+)-epi-Isozizaene + 2 Reduced [2Fe-2S] ferredoxin + 2 H+ + Oxygen <=> (5S)-Albaflavenol + 2 Oxidized [2Fe-2S] ferredoxin + H2O (R08851)
- (5S)-Albaflavenol + 2 Reduced [2Fe-2S] ferredoxin + 2 H+ + Oxygen <=> Albaflavenone + 2 Oxidized [2Fe-2S] ferredoxin + 2 H2O (R08852)
- (+)-epi-Isozizaene + 2 Reduced [2Fe-2S] ferredoxin + 2 H+ + Oxygen <=> (5R)-Albaflavenol + 2 Oxidized [2Fe-2S] ferredoxin + H2O (R08853)
- (5R)-Albaflavenol + 2 Reduced [2Fe-2S] ferredoxin + 2 H+ + Oxygen <=> Albaflavenone + 2 Oxidized [2Fe-2S] ferredoxin + 2 H2O (R08854)

Substrates
- (+)-epi-isozizaene; reduced [2Fe-2S] ferredoxin; H+; O2; (5S)-albaflavenol; (5R)-albaflavenol

Products
- albaflavenone; oxidized [2Fe-2S] ferredoxin; H2O; (5S)-albaflavenol; (5R)-albaflavenol

Pathways
- Sesquiterpenoid and triterpenoid biosynthesis (map00909)
- Biosynthesis of secondary metabolites (map01110)

Name of this enzyme: epi-isozizaene 5-monooxygenase
EC 1.14.15.39
Class: Oxidoreductases > Acting on paired donors, with incorporation or reduction of molecular oxygen > With reduced iron-sulfur protein as one donor, and incorporation of one atom of oxygen into the other donor
Systematic name: (+)-epi-isozizaene,reduced-ferredoxin:oxygen oxidoreductase (5-hydroxylating)
Also called: CYP170A1

Comment
- This cytochrome-P-450 enzyme, from the soil-dwelling bacterium Streptomyces coelicolor A3(2), catalyses two sequential allylic oxidation reactions. The substrate epi-isozizaene, which is formed by the action of EC 4.2.3.37, epi-isozizaene synthase, is first oxidized to yield the epimeric intermediates (5R)-albaflavenol and (5S)-albaflavenol, which can be further oxidized to yield the sesquiterpenoid antibiotic albaflavenone.

Orthologs
- epi-isozizaene 5-monooxygenase / beta-farnesene synthase (CYP170A, K12645)

History
- EC 1.14.15.39 created 2008 as EC 1.14.13.106, transferred 2021 to EC 1.14.15.39

References
- Zhao B et al. Biosynthesis of the sesquiterpene antibiotic albaflavenone in Streptomyces coelicolor A3(2). J Biol Chem 283:8183-9 (2008) PMID:18234666
